AEE788
Type: synthetic organic

Targets:
- epidermal growth factor receptor [EGFR] (inhibitor, inhibition; pIC50 8.7; human; PMID 15256466)
- erb-b2 receptor tyrosine kinase 2 [ERBB2] (inhibitor, inhibition; pIC50 8.2; human; PMID 15256466)
- erb-b2 receptor tyrosine kinase 4 [ERBB4] (inhibitor, inhibition; pIC50 7.6; human; PMID 15256466)
- kinase insert domain receptor [KDR] (inhibitor, inhibition; pIC50 7.1; human; PMID 15256466)